Pathway figure: Intracellular interactions and fates of microbes opsonized with C3 in the extracellular milieu
Paper: New Insights into the Immune Functions of Complement. Edimara S. Reis, et al. Nat Rev Immunol. ;19(8):503-516. PMC6667284, F1
Possible Homo sapiens genes, matched automatically to the figure's text: C3, ATG16L1, MAVS

Caption: Left panel: Targeting of C3-opsonized bacteria to the autophagy pathway. Upon internalization, C3-coated bacteria are detected in the cytosol by the autophagy protein ATG16L1, which interacts directly with C3. This interaction initiates ATG16L1-dependent autophagy, which leads to the targeting of the bacteria to autophago-lysosomes for degradation. Right panel: Cytosolic sensing of C3-coated microbes triggers host defense. Bacteria and nonenveloped viruses that had been opsonized with C3 activation fragments in the extracellular setting can be sensed in the cytosol in a C3-dependent manner. This detection induces mitochondrial anti-viral signaling (MAVS), resulting in the activation of proinflammatory responses. Cytosolic detection of C3-opsonized viruses can, moreover, lead to proteasome-mediated viral degradation.
